S15 regulon
Aggregatibacter aphrophilus NJ8700, RegPrecise 3

Biological process: Ribosome biogenesis
Regulator family: RF00114
Regulog: S15 - Pasteurellales
Regulator type: RNA regulatory element
Size: 1 genes in 1 operons
Method: comparative genomics reconstruction; positions are relative to the first gene's start codon

Regulated operons:
Operon rpsO
  Element: GTCGTCGCTGAATTA... at -63 (score 94.7)
  rpsO (NT05HA_2369): SSU ribosomal protein S15p (S13e)
